HDAC9: innate immunity interactions
Curated in InnateDB. Organism: Homo sapiens.

HDAC9 interacts with EGR1 (physical association; HDAC9 dna). chromatin immunoprecipitation assay, prostate cancer cell line, PMID 19032775